Identification of genes related to consecutive trauma-induced sepsis via gene expression profiling analysis
Identification of genes related to consecutive trauma-induced sepsis via gene expression profiling analysis. Lei Dong, et al. Medicine (Baltimore). 2018 Apr;97(15):e0362. PMC5908625, F2

Three validated protein complexes in the protein–protein interaction (PPI) network, protein complex A, C, and F. In protein complex A, red nodes are the genes enriched in the pathway of cell cycle; green nodes are the genes enriched in the pathway of DNA replication; purple nodes are the genes enriched in the pathway of purine metabolism; and the yellow node is the gene enriched in the pathway of one carbon pool by folate. In protein complex C, the red node is the gene enriched in the pathway of RNA degradation. In protein complex F, red nodes are the genes enriched in the pathway of axon guidance.

Automatic matches of the figure's words to Homo sapiens gene names (unchecked): CENPE, BLM, TYMS, WIPF2, GTF2F2, PTBP1, ITSN1, ARPC2, PRPF6, PCF11, WDR82, PFN2, EFNB3, EPHB6, CPSF1, ACTR2, EPHB4, EFNB1, WASL, PAPOLA, UBE2C, SF3A1
